A biosynthetic gene cluster
Organism: Fusarium verticillioides (NCBI taxon 117187)
Biosynthetic class: PKS
Locus: AF155773.5, positions 18228-64838
Annotation: completeness unknown, quality questionable.

Genes, in cluster order
- FUM21 (ABQ95367.1; 672 aa, + strand): Fum21p
- FUM1 (AAD43562.2; 2586 aa, + strand): Fum1p. predicted role: biosynthetic; domain order PKS_KS(Iterative-KS) - PKS_AT - PKS_DH - cMT - PKS_ER - PKS_KR - PKS_PP
- FUM6 (AAG27132.1; 1115 aa, - strand): Fum6p. predicted role: biosynthetic, additional; domains p450
- FUM7 (AAG27129.1; 424 aa, + strand): Fum7p. predicted role: biosynthetic, additional; domains Fe-ADH
- FUM8 (AAG27130.3; 836 aa, - strand): Fum8p. predicted role: biosynthetic, additional; domain order Aminotran_1_2
- FUM3 (AAG27131.1; 300 aa, - strand): Fum3p. predicted role: biosynthetic, additional; domains PhyH
- FUM10 (AAN74813.2; 552 aa, + strand): Fum10p. predicted role: biosynthetic, additional; domain order AMP-binding
- FUM11 (AAN74814.2; 306 aa, - strand): Fum11p
- FUM2 (AAN74815.2; 502 aa, + strand): Fum2p. predicted role: biosynthetic, additional; domains p450
- FUM13 (AAN74816.1; 369 aa, + strand): Fum13p. predicted role: biosynthetic, additional; domain order NAD_binding_4
- FUM14 (AAN74817.2; 548 aa, - strand): Fum14p. predicted role: biosynthetic, additional; domain order PP-binding - Condensation_DCL
- FUM15 (AAN74818.2; 596 aa, + strand): Fum15p. predicted role: biosynthetic, additional; domains p450
- FUM16 (AAN74819.2; 676 aa, - strand): Fum16p. predicted role: biosynthetic, additional; domain order AMP-binding
- FUM17 (AAN74820.1; 388 aa, + strand): Fum17p
- FUM18 (AAN74821.1; 427 aa, - strand): Fum18p
- FUM19 (AAN74822.1; 1489 aa, + strand): Fum19p. predicted role: transport

References: PMID 10413619, PMID 11728154, PMID 12423021, PMID 12620260, PMID 14602658, PMID 16536629, PMID 17483290, PMID 32546615, doi:10.1006/fgbi.1999.1141, doi:10.1080/00275514.1996.12026669, doi:10.1016/j.fct.2021.111977, doi:10.1093/toxsci/kfl102

This cluster makes Fumonisin B1, Fumonisin B2, Fumonisin B3 (MIBiG BGC0000062).

Compounds
- Fumonisin B1: C34H59NO15, 721.3885 Da; class Linear polyketide; SMILES CCCC[C@@H](C)[C@H]([C@H](C[C@@H](C)C[C@@H](CCCC[C@H](C[C@@H]([C@H](C)N)O)O)O)OC(=O)C[C@H](CC(=O)O)C(=O)O)OC(=O)C[C@H](CC(=O)O)C(=O)O; bioactivity: cytotoxic at 7.5 micromolar, inhibitor at 0.1 micromolar; structure evidence: Experimental values match with authentic standard [doi:10.1006/fgbi.1999.1141, doi:10.1080/00275514.1996.12026669]; Mass spectrometry [doi:10.1006/fgbi.1999.1141, doi:10.1080/00275514.1996.12026669]; database ids npatlas:NPA012054
- Fumonisin B2: C34H59NO14, 705.3936 Da; class Linear polyketide; SMILES CCCC[C@@H](C)[C@H]([C@H](C[C@@H](C)CCCCCC[C@H](C[C@@H]([C@H](C)N)O)O)OC(=O)C[C@@H](CC(=O)O)C(=O)O)OC(=O)C[C@@H](CC(=O)O)C(=O)O; structure evidence: Experimental values match with authentic standard [doi:10.1006/fgbi.1999.1141, doi:10.1080/00275514.1996.12026669]; database ids npatlas:NPA006013
- Fumonisin B3: C34H59NO14, 705.3936 Da; class Linear polyketide; SMILES CCCC[C@@H](C)[C@H]([C@H](C[C@@H](C)C[C@@H](CCCCCC[C@@H]([C@@H](C)N)O)O)OC(=O)C[C@@H](CC(=O)O)C(=O)O)OC(=O)C[C@@H](CC(=O)O)C(=O)O; structure evidence: Experimental values match with authentic standard [doi:10.1006/fgbi.1999.1141, doi:10.1080/00275514.1996.12026669]; database ids npatlas:NPA008490